Type: synthetic organic

Targets:
1. diphosphomevalonate decarboxylase [Mvd] (inhibitor, competitive; pIC50 5.3; rat; PMID 17888661)
2. diphosphomevalonate decarboxylase [MVD] (inhibitor, competitive; pKi 5.4; human; PMID 18823933)

Ligand: P'-geranyl 2-fluoromevalonate 5-diphosphate